MIBiG BGC0001417: myxochromide D

Organism: Cystobacterineae bacterium (NCBI taxon 1934914)
Biosynthetic class: NRPS, Type I (thioesterases mchC (Type I); release by macrolactonization); PKS, Iterative type I
Locus: KX622587.1
Annotation: completeness complete, quality questionable.

Compounds
myxochromide D: C39H56N6O8, 736.4160 Da; SMILES C1(=O)N[C@@H](CC(C)C)C(=O)N[C@@H](C)C(=O)N[C@@H](CCC(=O)N)C(=O)O[C@H](C)[C@H](N(C)C(=O)/C=C/C=C/C=C/C=C/C=C/C=C/C=C/CC)C(=O)N[C@@H]1C; structure evidence: Mass spectrometry

Genes, in cluster order
APZ78674.1 (506 aa, + strand): two-component sensor histidine kinase. predicted role: regulatory
APZ78675.1 (162 aa, - strand): membrane protein
APZ78676.1 (209 aa, + strand): uncharacterized protein
APZ78677.1 (161 aa, + strand): uncharacterized protein
mchA (APZ78678.1; 2166 aa, + strand): polyketide synthase. predicted role: biosynthetic; domain order PKS_KS(Hybrid-KS) - PKS_AT - PKS_DH - PKS_ER - PKS_KR - PKS_PP
mchB (APZ78679.1; 3048 aa, + strand): nonribosomal peptide synthetase. predicted role: biosynthetic; domain order Condensation_LCL - AMP-binding - nMT - PCP - Condensation_LCL - AMP-binding - PCP - Epimerization - TIGR01720
mchC (APZ78680.1; 3861 aa, + strand): nonribosomal peptide synthetase. predicted role: biosynthetic; domain order NRPS-COM_Nterm - Condensation_DCL - AMP-binding - PCP - Condensation_LCL - Condensation_LCL - AMP-binding - PCP - Condensation_LCL - AMP-binding - PCP - Thioesterase
mchD (APZ78681.1; 160 aa, + strand): membrane protein
APZ78682.1 (86 aa, + strand): uncharacterized protein
APZ78683.1 (269 aa, - strand): aldo/keto reductase. predicted role: biosynthetic, additional
APZ78684.1 (252 aa, - strand): uncharacterized protein
APZ78685.1 (113 aa, - strand): uncharacterized protein

Assembly line
Module 1 on mchA (PKS modular): ketosynthase - acyltransferase - dehydratase - enoylreductase - ketoreductase - ACP. iterative
Module 2 on mchB (NRPS type1): condensation (LCL) - adenylation selecting threonine [Sequence-based prediction] - methyltransferase
Module 3 on mchB (NRPS type1): condensation (LCL) - adenylation selecting alanine [Sequence-based prediction] - epimerase
Module 4 on mchC (NRPS type1): condensation (DCL) - adenylation selecting leucine [Sequence-based prediction]
Module 6 on mchC (NRPS type1): condensation (LCL) - adenylation selecting alanine [Sequence-based prediction]
Module 7 on mchC (NRPS type1): condensation (LCL) - adenylation selecting glutamine [Sequence-based prediction]

References: PMID 28128551